Complex: calcineurin complex
Organism: Saccharomyces cerevisiae S288C
Source: CYC2008 curated catalogue

Subunits:
- CMP2
- CNA1
- CNB1

Method: Co-purification
References: PMID 1321337